Reaction: Benzyloxycarbonyl-Phe (MNXM162525) + Leu-Ala-OH (MNXM168206) = Z-Phe-Leu-Ala-OH (MNXM169431) + H2O (WATER)
Not balanced or not checked.

The same reaction in each source database:
- SABIO-RK: H2O + Z-Phe-Leu-Ala-OH = Leu-Ala-OH + Benzyloxycarbonyl-Phe

Names: thermolysin; bacillolysin
EC numbers: 3.4.24.27 (thermolysin); 3.4.24.28 (bacillolysin)
Source identifiers: SABIO-RK 13684
MetaNetX MNXR132237
